Pathway: L-lysine biosynthesis via DAP pathway
Organism: Chlorobium phaeobacteroides (strain BS1)

Class: Amino-acid biosynthesis

Sub-pathway: (S)-tetrahydrodipicolinate from L-aspartate
Step 3 of 4: 4-hydroxy-tetrahydrodipicolinate synthase, gene dapA (Cphamn1_0593), UniProt B3EMS4, EC 4.3.3.7
  L-aspartate 4-semialdehyde + pyruvate = (2S,4S)-4-hydroxy-2,3,4,5-tetrahydrodipicolinate + H2O + H(+) [RHEA:34171]
  Location: Cytoplasm
  Function: Catalyzes the condensation of (S)-aspartate-beta-semialdehyde [(S)-ASA] and pyruvate to 4-hydroxy-tetrahydrodipicolinate (HTPA).
  Evidence for the pathway: by sequence model
Step 4 of 4: 4-hydroxy-tetrahydrodipicolinate reductase, gene dapB (Cphamn1_2084), UniProt B3EN04, EC 1.17.1.8
  (S)-2,3,4,5-tetrahydrodipicolinate + NAD(+) + H2O = (2S,4S)-4-hydroxy-2,3,4,5-tetrahydrodipicolinate + NADH + H(+) [RHEA:35323]
  (S)-2,3,4,5-tetrahydrodipicolinate + NADP(+) + H2O = (2S,4S)-4-hydroxy-2,3,4,5-tetrahydrodipicolinate + NADPH + H(+) [RHEA:35331]
  Location: Cytoplasm
  Function: Catalyzes the conversion of 4-hydroxy-tetrahydrodipicolinate (HTPA) to tetrahydrodipicolinate.
  Evidence for the pathway: by sequence model
